Organism: Xenopus laevis (African clawed frog)

Sub-pathway: (S)-allantoin from urate
Step 3 of 3: 2-oxo-4-hydroxy-4-carboxy-5-ureidoimidazoline decarboxylase, gene urad, UniProt A1L1C5, EC 4.1.1.97
  5-hydroxy-2-oxo-4-ureido-2,5-dihydro-1H-imidazole-5-carboxylate + H(+) => (S)-allantoin + CO2 [RHEA:26301]
  Location: Peroxisome
  Function: Catalyzes the stereoselective decarboxylation of 2-oxo-4-hydroxy-4-carboxy-5-ureidoimidazoline (OHCU) to (S)-allantoin, a step in the uric acid degradation pathway following urate oxidation.

Pathway: urate degradation (purine metabolism) in Xenopus laevis (African clawed frog).
